Epha8 (Eph receptor A8)
Mus musculus, PhosphoSitePlus regulatory sites

Protein type: EC 2.7.10.1; KINASE; Kinase, protein; Membrane protein, integral; Protein kinase, TK; Protein kinase, tyrosine (receptor)
UniProt: O09127

Modified sites with a known effect (2):
- Y615 phosphorylation: FSAEPHTyEEPGRAG | domain EphA2_TM | function: molecular association, regulation | process: cell adhesion, altered | protein binding: Fyn (induced) | PMID 10498895
- Y838 phosphorylation: LAYGERPyWNMTNQD | domain PK_Tyr_Ser-Thr | function: enzymatic activity, induced | process: cell adhesion, altered | note: Y383 phosphorylation is required for efficient phosphorylation of Y615 and other major sites. | PMID 10498895
